PpGpp biosynthesis in Shigella boydii serotype 18 (strain CDC 3083-94 / BS512)

Class: Purine metabolism

Sub-pathway: ppGpp from GTP
Step 2 of 2: Guanosine-5'-triphosphate,3'-diphosphate pyrophosphatase, gene gppA (SbBS512_E4142), UniProt B2TU13, EC 3.6.1.40
  guanosine 3'-diphosphate 5'-triphosphate + H2O = guanosine 3',5'-bis(diphosphate) + phosphate + H(+) [RHEA:13073]
  Evidence for the pathway: by sequence model
